# 1,1-Dichloro-2,2-bis(4-chlorophenyl)ethylene <=> 1-Chloro-2,2-bis(4'-chlorophenyl)ethylene + Cl-
KEGG reaction R05497

Equation:
1,1-Dichloro-2,2-bis(4-chlorophenyl)ethylene <=> 1-Chloro-2,2-bis(4'-chlorophenyl)ethylene + Cl-

Compounds:
  Cl- (C00698, Cl)
  1,1-Dichloro-2,2-bis(4-chlorophenyl)ethylene (C04596, C14H8Cl4)
  1-Chloro-2,2-bis(4'-chlorophenyl)ethylene (C06637, C14H9Cl3)

Substrate-product pairs:
  1,1-Dichloro-2,2-bis(4-chlorophenyl)ethylene / 1-Chloro-2,2-bis(4'-chlorophenyl)ethylene (RC00268)

Enzymes:
  (EC 1.97.1.-)

Comment:
  DDE dehalogenase
